2-oxoglutarate carboxylase
Rhea reaction RHEA:20425

Enzyme classification: EC 6.4.1.7, 2-oxoglutarate carboxylase
Equation: hydrogencarbonate + 2-oxoglutarate + ATP = (S)-oxalosuccinate + ADP + phosphate + H(+)
Left side:
- hydrogencarbonate: CHEBI:17544; formula CHO3, charge -1; SMILES O=C([O-])O
- 2-oxoglutarate [2-oxoglutarate(2−)]: CHEBI:16810; formula C5H4O5, charge -2; SMILES O=C([O-])CCC(=O)C(=O)[O-]
- ATP [ATP(4−)]: CHEBI:30616; formula C10H12N5O13P3, charge -4; SMILES Nc1ncnc2c1ncn2[C@@H]1O[C@H](COP(=O)([O-])OP(=O)([O-])OP(=O)([O-])[O-])[C@@H](O)[C@H]1O
Right side:
- (S)-oxalosuccinate [(S)-oxalatosuccinate(3−)]: CHEBI:153066; formula C6H3O7, charge -3; SMILES O=C([O-])C[C@H](C(=O)[O-])C(=O)C(=O)[O-]
- ADP [ADP(3−)]: CHEBI:456216; formula C10H12N5O10P2, charge -3; SMILES Nc1ncnc2c1ncn2[C@@H]1O[C@H](COP(=O)([O-])OP(=O)([O-])[O-])[C@@H](O)[C@H]1O
- phosphate [hydrogenphosphate]: CHEBI:43474; formula HO4P, charge -2; SMILES O=P([O-])([O-])O
- H(+) [hydron]: CHEBI:15378; formula H, charge 1; SMILES [H+]
Reaction SMILES (left to right): O=C([O-])O.O=C([O-])CCC(=O)C(=O)[O-].NC1=NC=NC2=C1N=CN2[C@@H]1O[C@H](COP(=O)([O-])OP(=O)([O-])OP(=O)([O-])[O-])[C@@H](O)[C@H]1O>>O=C([O-])C[C@H](C(=O)[O-])C(=O)C(=O)[O-].NC1=NC=NC2=C1N=CN2[C@@H]1O[C@H](COP(=O)([O-])OP(=O)([O-])[O-])[C@@H](O)[C@H]1O.O=P([O-])([O-])O.[H+]
Status: approved, chemically balanced.
Gene Ontology function: GO:0034029 2-oxoglutarate carboxylase activity
Cross-references: MetaCyc RXN-8457; KEGG R08201

Enzymes curated in Swiss-Prot (2 proteins, 1 organisms):
- Hydrogenobacter thermophilus (strain DSM 6534 / IAM 12695 / TK-6): cfiA, 2-oxoglutarate carboxylase large subunit (D3DJ41; experimental; PMID:17076668); cfiB, 2-oxoglutarate carboxylase small subunit (D3DJ42; experimental; PMID:17076668)

Literature: PMID:17076668, PMID:14731279
